An enzyme

[Reaction]
- thiophene-2-carbonyl-CoA + reduced acceptor + O2 = 5-hydroxythiophene-2-carbonyl-CoA + acceptor + H2O

[Reactions in KEGG]
- Thiophene-2-carbonyl-CoA + Reduced acceptor + Oxygen <=> 5-Hydroxythiophene-2-carbonyl-CoA + Acceptor + H2O (R05742)

[Substrates]
- thiophene-2-carbonyl-CoA; reduced acceptor; O2

[Products]
- 5-hydroxythiophene-2-carbonyl-CoA; acceptor; H2O

Name of this enzyme: thiophene-2-carbonyl-CoA monooxygenase
EC 1.14.99.35
Class: Oxidoreductases > Acting on paired donors, with incorporation or reduction of molecular oxygen > Miscellaneous
Systematic name: thiophene-2-carbonyl-CoA, hydrogen-donor:oxygen oxidoreductase
Also called: thiophene-2-carboxyl-CoA dehydrogenase; thiophene-2-carboxyl-CoA hydroxylase; thiophene-2-carboxyl-CoA monooxygenase

[Comment]
- A molybdenum enzyme. Highly specific for thiophene-2-carbonyl-CoA. Tetrazolium salts can act as electron acceptors.

[History]
- EC 1.14.99.35 created 2000

[References]
- Bambauer A et al. Characterization of Aquamicrobium defluvii gen. nov. sp. nov., a thiophene-2-carboxylate-metabolizing bacterium from activated sludge. Arch Microbiol 169:293-302 (1998) PMID:9531630
